RHEA:33287: spermidine + A = 1-pyrroline + propane-1,3-diamine + AH2

Left side:
- spermidine [spermidine(3+)]: CHEBI:57834; formula C7H22N3, charge 3; SMILES [NH3+]CCCC[NH2+]CCC[NH3+]
- A [hydrogen acceptor]: CHEBI:13193; formula R, charge 0; SMILES *
Right side:
- 1-pyrroline [1-pyrrolinium]: CHEBI:36781; formula C4H8N, charge 1; SMILES C1=[NH+]CCC1
- propane-1,3-diamine [trimethylenediaminium]: CHEBI:57484; formula C3H12N2, charge 2; SMILES [NH3+]CCC[NH3+]
- AH2 [hydrogen donor]: CHEBI:17499; formula H2R, charge 0; SMILES [H]*[H]
Reaction SMILES (left to right): [NH3+]CCCC[NH2+]CCC[NH3+].*>>C1=[NH+]CCC1.[NH3+]CCC[NH3+].[H]*[H]
Status: approved, chemically balanced.
Comment: Multi-step reaction: RHEA:14273 + RHEA:22588

Literature: PMID:4918845
